Lipoprotein BsmA (bsmA, b4189, UniProt P39297)

Organism: Escherichia coli K-12 MG1655
General function: single-species biofilm formation
Specific function: Involved in protection of biofilms against oxidative stress.

Gene Ontology
Function: cellular response to DNA damage stimulus; plasma membrane; response to hydrogen peroxide; single-species biofilm formation